Pathway figure: Comparative Analysis of mRNA Targets for Human PUF-Family Proteins Suggests Extensive Interaction with the miRNA Regulatory System
Paper: Comparative Analysis of mRNA Targets for Human PUF-Family Proteins Suggests Extensive Interaction with the miRNA Regulatory System. Alessia Galgano, et al. PLoS One. 2008;3(9):e3164. PMC2522278, Figure 2
Text mining of the figure suggests these Homo sapiens genes: EFNB1, FLT1, FGFR1, SIAH2, GSK3A, ARAF, APC, AXIN1, MAPK1, CTNNB1, TCF4, MMP1, EGF, EGFR, SHC1, GRB2, RALGDS, EXOC2, TIAM2, RAC1, RHOJ, RHOF, RHOB, CDC42, PAK2, STAT1, JUN, ATF2

Caption: Components whose mRNAs are associated with PUM1 are depicted in yellow, those bound by both PUM1 and PUM2 are shown in red. Messages that contain a PUF motif are shown with a thick black border. (A) Regulators of angiogenesis. PUM associated messages code for the tyrosine kinase receptors fms-related tyrosine kinase 1 (FLT1), which is the vascular endothelial growth factor receptor 1, fibroblast growth factor receptor 1 (FGFR1) and EPH receptor B4 (EPHB4) and its ligand ephrin-B1 (EFNB1). These receptors and their ligands can trigger signals that induce angiogenesis , , . ARAF (v-raf murine sarcoma 3611 viral oncogene homolog) and MAPK1 (mitogen-activated protein kinase 1) are part of the RAS/RAF/MAPK pathway that can activate ETS (E26 transformation specific sequence) family transcription factors that promote angiogenesis . Human PUM proteins commonly target messages of both canonical (Wnt/ß-catenin) and non-canonical (Wnt/calcium signaling and planar cell polarity) pathways: WNT5A (wingless-type MMTV integration site family, member 5A) activates non-canonical Wnt signaling , which induces proliferation of endothelial cells in vitro. WNT5A is thought to promote the expression of the angiogenic effectors MMP1 (matrix metallopeptidase 1), and TEK (endothelial TEK tyrosine kinase, TIE-2) . PUM1 and PUM2 commonly target components of the “ß-catenin destruction complex” consisting of the serine/threonine kinase GSK3A (glycogen synthase kinase 3 alpha), which phosphorylates ß-catenin marking the protein for ubiquitylation and rapid degradation by the proteasome, the tumor suppressor APC (adenomatous polyposis coli), and the scaffold protein AXIN1. PUM1 further associates with mRNAs coding for the co-factors TCF/LEF1 (transcription factor/lymphoid enhancer-binding factor 1) that become activated when ß-catenin enters the nucleus. This includes TCF4 and TCF7L27 (transcription factors 4 and 7-like 2), that stimulate the transcription of genes implicated in cell growth regulation . (B) Activators and effectors of RAS , . PUM bound messages code for EGFR (epidermal growth factor receptor), adaptor proteins GRB2 (growth factor receptor-bound protein 2) and SHC1 (Src homology 2 domain containing transforming protein 1), which activate Ras proteins upon recruitment of the guanine nucleotide exchange factor SOS (son of sevenless). RAS interacts specifically with ARAF, MAP3K1 (mitogen-activated protein kinase kinase kinase 1), PIK3CB (phoshoinositide-3-kinase, catalytic, beta polypeptide) and TIAM2 (T-cell lymphoma invasion and metastasis 2), which can initiate cascades of protein-protein interactions and further activate more specific signaling pathways. Components of the Raf/MEK/ERK and the MEKK/SEK/JNK pathways are covered by PUM1 targets encoding mitogen-activated protein kinases MAPK1 and MAPKAPK5 (mitogen-activated protein kinase-activated protein kinase 5), and RPS6AK3 (ribosomal protein S6 kinase, polypeptide 3). These pathways target the transcription factors JUN (jun oncogene), ATF2 (activating transcription factor 2) and STAT1 (signal transducer and activator of transcription), which commonly induce cell proliferation . The PI3K-mediated (PIK3CB) signal is further triggered by activation of protein kinase B (AKT1, v-akt murine thymoma viral homolog 1) and phosphorylates GSK3A. PUM1 also targets effectors downstream of TIAM such as the GTP-binding protein RAC1 (ras-related C3 botulinum toxin substrate 1) and the Ras homologs gene family members B, F and J (RHOB, RHOF, RHOJ), which are all components of the TIAM/RAC/RHO signaling pathway implicated in the reorganization of the actin cytoskeleton . The RAC effector PAK2 (p21 protein- activated kinase 2) is involved in cell migration and invasion , and EXOC2 (exocyst complex component 2) induces vescicle trafficking upon RAL (Ras-related) activation .
